Organism: Mus musculus
Source: Phospho.ELM

Substrates and sites (11):
- Ezr (ezrin): T235 LNIYEKDDKLTPKIGFPWSEI; PMID 12769842
- Th (tyrosine hydroxylase): S31 QDTKQAEAVTSPRFIGRRQSL; PMID 15447670, 15471880
- Ppp1r9b (protein phosphatase 1, regulatory subunit 9B): S17 RGPGGPLRSASPHRSAYEAGI; PMID 15728359
- Cdk16 (cyclin dependent kinase 16): S95 ASATSSDEVQSPVRVRMRNHP; PMID 12084709
- Dcx (doublecortin): T289 SAAAGPKASPTPQKTSAKSPG; S297 SPTPQKTSAKSPGPMRRSKSP; PMID 15099191, 14741103
- Ndel1 (nudE neurodevelopment protein 1 like 1): S198 QEVTRKSAPSSPTLDCEKMDS; T219 AVQASLSLPATPVGKGTENSF; S231 VGKGTENSFPSPKAIPNGFGT; S242 PKAIPNGFGTSPLTPSARISA; T245 IPNGFGTSPLTPSARISALNI; PMID 12796778
- Cacna1c (calcium channel, voltage-dependent, L type, alpha 1C subunit): S783 KERKKLARTASPEKKQEVMEK; PMID 16155576
- Stxbp1 (syntaxin binding protein 1): T574 EVLIGSTHILTPQKLLDTLKK; PMID 9933594
- O88643: T212 TRSVIEPLPVTPTRDVATSPI; PMID 11604394
- Suds3 (suppressor of defective silencing 3 homolog (S. cerevisiae)): S228 EDLRTLNKLKSPKRPASPSSP; PMID 15489224
- Map2k1 (mitogen-activated protein kinase kinase 1): T286 GCHVEGDAAETPPRPRTPGRP; PMID 11684694, 15665076

Kinase or kinase group: CDK5 (cyclin dependent kinase 5)
